Reaction: L-proline + L-aspartate + L-arginine = Prolyl-Arginyl-Aspartate + 2 H2O
Mass and charge balanced.
Compounds:
- L-proline (MNXM114; chebi:60039), C5H9NO2, charge 0, SMILES O=C([O-])[C@@H]1CCC[NH2+]1
- L-aspartate (MNXM1364497; chebi:29991), C4H6NO4, charge -1, SMILES [NH3+][C@@H](CC(=O)[O-])C(=O)[O-]
- L-arginine (MNXM739527; chebi:32682), C6H15N4O2, charge 1, SMILES NC(=[NH2+])NCCC[C@H]([NH3+])C(=O)[O-]
- Prolyl-Arginyl-Aspartate (MNXM744848; biggM:proargasp), C15H26N6O6, charge 0, SMILES NC(=[NH2+])NCCC[C@H](NC(=O)C1CCCN1)C(=O)N[C@H](CC(=O)[O-])C(=O)O
- H2O (WATER; mnx:WATER), H2O, charge 0, SMILES [H]O[H]

The same reaction in each source database:
- BiGG: L-Arginine + L-Aspartate + L-Proline = 2 H2O H2O + Prolyl-Arginyl-Aspartate
- VMH: 2 Water + Prolyl-Arginyl-Aspartate => L-aspartate + L-arginine + L-proline

Names: Metabolism (Formation/Degradation) of ProArgAsp

Source identifiers: BiGG PROARGASPr, VMH PROARGASPr
MetaNetX MNXR162326
